mordenite
Homo sapiens, Comparative Toxicogenomics Database, MeSH C048397

Effects on cell and tissue processes:
- mordenite inhibits the reaction [Asbestos, Crocidolite results in decreased cellular metabolic process], in A549 Cells (PMID 32123850)
- mordenite inhibits the reaction [Asbestos, Crocidolite results in decreased cellular metabolic process], in Pleural Cavity, Epithelium, Cell Line, Transformed (PMID 32123850)
- mordenite inhibits the reaction [Asbestos, Serpentine results in decreased cellular metabolic process], in A549 Cells (PMID 32123850)
- mordenite inhibits the reaction [Asbestos, Serpentine results in decreased cellular metabolic process], in Pleural Cavity, Epithelium, Cell Line, Transformed (PMID 32123850)
- mordenite inhibits the reaction [[Asbestos, Crocidolite affects reactive oxygen species metabolic process] which results in increased abundance of Reactive Oxygen Species], in A549 Cells (PMID 32123850)
- mordenite inhibits the reaction [[Asbestos, Crocidolite affects reactive oxygen species metabolic process] which results in increased abundance of Reactive Oxygen Species], in Pleural Cavity, Epithelium, Cell Line, Transformed (PMID 32123850)
- mordenite inhibits the reaction [[Asbestos, Serpentine affects reactive oxygen species metabolic process] which results in increased abundance of Reactive Oxygen Species], in A549 Cells (PMID 32123850)
- mordenite inhibits the reaction [[Asbestos, Serpentine affects reactive oxygen species metabolic process] which results in increased abundance of Reactive Oxygen Species], in Pleural Cavity, Epithelium, Cell Line, Transformed (PMID 32123850)
